# structural maintenance of chromosome 2
KEGG ortholog K06674
Symbol: SMC2

## Pathways
* Cell cycle - yeast (map04111)

## Functional classification
* KEGG Orthology (KO) > Brite Hierarchies > Protein families: genetic information processing > Chromosome and associated proteins
* Chromosome and associated proteins > Eukaryotic type > Chromosome condensation proteins > Condensin I
* Chromosome and associated proteins > Eukaryotic type > Chromosome condensation proteins > Condensin II

## Genes in model organisms
* Homo sapiens (human): SMC2
* Mus musculus (house mouse): Smc2
* Drosophila melanogaster (fruit fly): SMC2
* Caenorhabditis elegans (nematode): mix-1
* Saccharomyces cerevisiae (budding yeast): SMC2
* Arabidopsis thaliana (thale cress): ATSMC2, SMC2
* Rattus norvegicus (rat): Smc2
* Danio rerio (zebrafish): smc2
* Schizosaccharomyces pombe (fission yeast): cut14
* Oryza sativa japonica (Japanese rice): 4325020

## Cross-references
* COG: COG1196

## References
* Kimura K et al. Chromosome condensation by a human condensin complex in Xenopus egg extracts. J Biol Chem 276:5417-20 (2001) doi:10.1074/jbc.C000873200
